Data visualization of simplified Th1 Cell Differentiation pathway of two patients in different stages of breast cancer
BioTarget: A Computational Framework Identifying Cancer Type Specific Transcriptional Targets of Immune Response Pathways. Tham H. Hoang, et al. Sci Rep. 2019;9:9029. PMC6588588, F9

Data visualization of simplified Th1 Cell Differentiation pathway of two patients in different stages of breast cancer. A typical pathway includes multiple components including ligands, receptor, kinase, transcription factors, target genes, and biological process as mentioned in Fig. . RNA-seq fold change is ranging from −5 to 5. Each pathway component is assigned with RNA-seq fold change (tumor vs. control log2 ratio). For example, TBX21 gene of TCGA-E2-A1LH-01 has RNA-seq fold change of 2.18, presented in red color. Clinical and other information of subjects have been added to examine the model. The pathway’s activation/suppression status is more clear from the color coding of the genes appearing as TF targets.
